Relations of Homo sapiens keto-phenylpyruvate in Recon X, through Pathway Commons
These relations were computed from reaction records, so a cited paper may support only one of the underlying steps.

keto-phenylpyruvate is produced from 2-oxoglutarate(2-); L-phenylalanine.
keto-phenylpyruvate is used to produce (2-hydroxyphenyl)acetic acid; 2-oxoglutarate(2-); L-phenylalanine.
keto-phenylpyruvate reacts with L-glutamate(1-).